A lipid-related gene of Arabidopsis thaliana (LIPID MAPS Proteome Database).

Domains: Myc-type, basic helix-loop-helix (bHLH) domain

Name of this entry: BNQ2, protein banquo 2 (Arabidopsis thaliana).